Regulator: hsa-miR-22-5p
Type: microRNA
Organism: Homo sapiens
Identifier: URS0000142DC3_9606

Targets:
1. hsa-miR-22-5p (microRNA) represses the expression of WNT1 by post transcriptional regulation. PMID 23851184